Siderophore Biosynthesis (MetaCyc pathway class)

ModelSEED biochemistry holds 162 reactions in this class.

Broader classes: Secondary Metabolite Biosynthesis

Pathways whose reactions all fall in this class (31):
- 2'-deoxymugineic acid phytosiderophore biosynthesis (6 reactions)
- 2,3-dihydroxybenzoate biosynthesis (4 reactions)
- achromobactin biosynthesis (8 reactions)
- acinetobactin biosynthesis (9 reactions)
- acinetoferrin biosynthesis (4 reactions)
- aerobactin biosynthesis (6 reactions)
- alcaligin biosynthesis (6 reactions)
- anguibactin biosynthesis (8 reactions)
- bacillibactin biosynthesis (13 reactions)
- baumannoferrin biosynthesis (11 reactions)
- bisucaberin biosynthesis (6 reactions)
- desferrioxamine B biosynthesis (6 reactions)
- desferrioxamine E biosynthesis (6 reactions)
- enterobactin biosynthesis (13 reactions)
- ferrichrome A biosynthesis (6 reactions)
- ferrichrome biosynthesis (2 reactions)
- hydroxylated mugineic acid phytosiderophore biosynthesis (3 reactions)
- L-lysine degradation I (1 reactions)
- L-nicotianamine biosynthesis (1 reactions)
- petrobactin biosynthesis (14 reactions)
- pseudomonine biosynthesis (9 reactions)
- putrebactin biosynthesis (5 reactions)
- pyochelin biosynthesis (14 reactions)
- pyoverdine I biosynthesis (9 reactions)
- rhizobactin 1021 biosynthesis (9 reactions)
- S-adenosyl-L-methionine biosynthesis (1 reactions)
- staphyloferrin A biosynthesis (3 reactions)
- staphyloferrin B biosynthesis (7 reactions)
- vanchrobactin biosynthesis (8 reactions)
- vibriobactin biosynthesis (13 reactions)
- yersiniabactin biosynthesis (3 reactions)